A compound

Properties
* Formula: C18H28N6O
* Exact mass: 344.2325
* Mol weight: 344.4545

The compound described above: Lamtidine
KEGG compound C11804

Cross-references
* CAS: 73278-54-3
* PubChem: 13968
* ChEBI: 6370
* NIKKAJI: J32.881B
